Automatic matches of the figure's words to Homo sapiens gene names (unchecked): HGF, RAC1, SRC, GAB1, GRB2, STAT3, MTOR
Automatic matches of the figure's words to Mus musculus gene names (unchecked): Hgf, ras, Rac1, Src, Gab1, Grb2, Stat3, Mtor

Caption: Signaling Pathways of HGF/MET. The active form of HGF induces the dimerization of MET and activates the signaling pathway. Phosphorylation of MET leads to the recruitment of GRB2 to the C-terminal docking site, followed by binding of GAB1, SOS, Src, SHC, PI3K, and STAT3. RAS/MAPK and PI3K/AKT/mTOR signaling molecules reach the nucleus to induce cell proliferation, EMT, and anti-apoptosis. Rac1/β-catenine and FAK/Integrin signaling pathways reach the cell membrane to control E-cadherin and integrin expression for migration, invasion, and EMT. HGF: hepatocyte growth factor; MET: mesenchymal epithelial transition; GRB2: Growth factor receptor-bound protein 2; GAB1: Grb2-associated binder 1; SOS: son of sevenless; Src: rous sarcoma oncogene cellular homolog; PLCγ: phosphoinositide phospholipase C γ; SHC: Src homology 2 domain-containing; PI3K: phosphatidylinositol 3 kinase; mTOR: mechanistic target of rapamycin; STAT3: signal transducer and activator of transcription 3; AKT: protein kinase B; RAS: rat sarcoma virus; RAF: rapidly accelerated fibrosarcome; RAC1: ras-reated C3 botulinum toxin substrate 1; β-cat: β-catenin; FAK: focal adhesion kinase; MEK: mitogen-activated protein kinase kinase; ERK: extracellular signal-regulated kinases; MAPK: mitogen-activated protein kinases; EMT: epithelial-to-mesenchymal transition.
Paper: The Role of HGF/MET Signaling in Metastatic Uveal Melanoma. Ryota Tanaka, et al. Cancers (Basel). 2021 Nov;13(21):5457. PMC8582360, F2
Pathway figure: HGF/MET Signaling in Metastatic Uveal Melanoma
